Reaction: O2 + Bisdesoxyolaquindox <-> H2O + Bisdesoxyolaquindox-2'-carboxyl acid (SABIO-RK)

Gallus gallus: unspecific monooxygenase (EC 1.14.14.1). Source: In vitro biotransformation and investigation of metabolic enzymes possibly responsible for the metabolism of bisdesoxyolaquindox in the liver fractions of rats, chicken, and pigs (PMID 20955753).
  O2 + Bisdesoxyolaquindox => Bisdesoxyolaquindox-2'-carboxyl acid + H2O; tissue liver; rate law Biphasic; pH 7.4, 37 °C; Vmax 5e-11 ± 8.333e-12 mol s^-1 g^-1, concentration(unknown compound) 2 mg/ml, Vmax/Km(Bisdesoxyolaquindox) 8.333e-06 ± 2e-06 l g^-1 s^-1, Km(Bisdesoxyolaquindox) 1.3e-05 ± 2.4e-06 M, Vmax 1.082e-09 ± 1.583e-10 mol s^-1 g^-1, Km(Bisdesoxyolaquindox) 0.00024 ± 1.4e-05 M, concentration(Bisdesoxyolaquindox) 1e-06 to 0.001 M
  Bisdesoxyolaquindox + O2 => Bisdesoxyolaquindox-2'-carboxyl acid + H2O; tissue liver; inhibited by Xanthotoxin
  O2 + Bisdesoxyolaquindox => H2O + Bisdesoxyolaquindox-2'-carboxyl acid; tissue liver; inhibited by Fomepizole
  O2 + Bisdesoxyolaquindox => H2O + Bisdesoxyolaquindox-2'-carboxyl acid; tissue liver; inhibited by alpha-Naphthoflavone
  O2 + Bisdesoxyolaquindox => H2O + Bisdesoxyolaquindox-2'-carboxyl acid; tissue liver; inhibited by Diethyldithiocarbamate
  O2 + Bisdesoxyolaquindox => Bisdesoxyolaquindox-2'-carboxyl acid + H2O; tissue liver; inhibited by Disulfiram
  Bisdesoxyolaquindox + O2 => H2O + Bisdesoxyolaquindox-2'-carboxyl acid; tissue liver; inhibited by Troleandomycin
  O2 + Bisdesoxyolaquindox => Bisdesoxyolaquindox-2'-carboxyl acid + H2O; tissue liver; inhibited by Quinidine
Rattus norvegicus: unspecific monooxygenase (EC 1.14.14.1). Source: In vitro biotransformation and investigation of metabolic enzymes possibly responsible for the metabolism of bisdesoxyolaquindox in the liver fractions of rats, chicken, and pigs (PMID 20955753).
  Bisdesoxyolaquindox + O2 => Bisdesoxyolaquindox-2'-carboxyl acid + H2O; tissue liver; rate law Michaelis-Menten; pH 7.4, 37 °C; concentration(Bisdesoxyolaquindox) 1e-06 to 0.001 M, Vmax 2.05e-10 ± 3e-11 mol s^-1 g^-1, concentration(unknown compound) 1 mg/ml, Vmax/Km(Bisdesoxyolaquindox) 1.317e-06 ± 1.5e-07 l g^-1 s^-1, Km(Bisdesoxyolaquindox) 0.000155 ± 1.7e-05 M
  Bisdesoxyolaquindox + O2 => H2O + Bisdesoxyolaquindox-2'-carboxyl acid; tissue liver; inhibited by Xanthotoxin; concentration(Methoxsalen) 1e-06 to 0.0002 M, concentration(Enzyme) 1 mg/ml, IC50(Methoxsalen) 9.7e-06 ± 1.6e-06 M, concentration(Bisdesoxyolaquindox) 5e-05 M
  O2 + Bisdesoxyolaquindox => Bisdesoxyolaquindox-2'-carboxyl acid + H2O; tissue liver; inhibited by Fomepizole; concentration(Bisdesoxyolaquindox) 5e-05 M, concentration(4-Methylpyrazole) 1e-06 to 0.0002 M, concentration(Enzyme) 1 mg/ml, IC50(4-Methylpyrazole) 4.41e-05 ± 8.7e-06 M
  O2 + Bisdesoxyolaquindox => H2O + Bisdesoxyolaquindox-2'-carboxyl acid; tissue liver; inhibited by alpha-Naphthoflavone; IC50(alpha-Naphthoflavone) 4.03e-05 ± 9.1e-06 M, concentration(Bisdesoxyolaquindox) 5e-05 M, concentration(Enzyme) 1 mg/ml, concentration(alpha-Naphthoflavone) 1e-06 to 0.0002 M
  O2 + Bisdesoxyolaquindox => Bisdesoxyolaquindox-2'-carboxyl acid + H2O; tissue liver; inhibited by Fomepizole; concentration(Bisdesoxyolaquindox) 5e-05 M, concentration(Enzyme) 1 mg/ml, concentration(4-Methylpyrazole) 1e-06 to 0.0002 M, IC50(4-Methylpyrazole) 8e-07 ± 3e-08 M
  O2 + Bisdesoxyolaquindox => Bisdesoxyolaquindox-2'-carboxyl acid + H2O; tissue liver; inhibited by Diethyldithiocarbamate; concentration(Bisdesoxyolaquindox) 5e-05 M, concentration(Diethyldithiocarbamate) 1e-06 to 0.0002 M, concentration(Enzyme) 2 mg/ml, IC50(Diethyldithiocarbamate) 1.74e-05 ± 1.2e-06 M
  Bisdesoxyolaquindox + O2 => H2O + Bisdesoxyolaquindox-2'-carboxyl acid; tissue liver; inhibited by Disulfiram; IC50(Disulfiram) 4.57e-05 ± 2.5e-06 M, concentration(Disulfiram) 1e-06 to 0.0002 M, concentration(Enzyme) 2 mg/ml, concentration(Bisdesoxyolaquindox) 5e-05 M
  Bisdesoxyolaquindox + O2 => H2O + Bisdesoxyolaquindox-2'-carboxyl acid; tissue liver; inhibited by Menadione; concentration(Bisdesoxyolaquindox) 5e-05 M, concentration(Enzyme) 1 mg/ml, IC50(Menadione) 2.44e-05 ± 1.2e-06 M, concentration(Menadione) 1e-06 to 0.0002 M
  Bisdesoxyolaquindox + O2 => H2O + Bisdesoxyolaquindox-2'-carboxyl acid; tissue liver; inhibited by Chlorpromazine; IC50(Chlorpromazine) 1.32e-06 ± 2.1e-07 M, concentration(Enzyme) 1 mg/ml, concentration(Bisdesoxyolaquindox) 5e-05 M, concentration(Chlorpromazine) 1e-06 to 0.0002 M
Sus scrofa: unspecific monooxygenase (EC 1.14.14.1). Source: In vitro biotransformation and investigation of metabolic enzymes possibly responsible for the metabolism of bisdesoxyolaquindox in the liver fractions of rats, chicken, and pigs (PMID 20955753).
  O2 + Bisdesoxyolaquindox => H2O + Bisdesoxyolaquindox-2'-carboxyl acid; tissue liver; rate law Biphasic; pH 7.4, 37 °C; Km(Bisdesoxyolaquindox) 3.21e-05 ± 4.6e-06 M, Vmax 9.083e-10 ± 1.117e-10 mol s^-1 g^-1, Vmax 1.117e-10 ± 1e-11 mol s^-1 g^-1, Vmax/Km(Bisdesoxyolaquindox) 4.5e-06 ± 1.333e-06 l g^-1 s^-1, Km(Bisdesoxyolaquindox) 0.000974 ± 5.6e-05 M, concentration(Bisdesoxyolaquindox) 1e-06 to 0.001 M, concentration(unknown compound) 2 mg/ml
  O2 + Bisdesoxyolaquindox => Bisdesoxyolaquindox-2'-carboxyl acid + H2O; tissue liver; inhibited by Xanthotoxin; concentration(Bisdesoxyolaquindox) 5e-05 M, concentration(Enzyme) 2 mg/ml, IC50(Methoxsalen) 2.31e-05 ± 7.5e-06 M, concentration(Methoxsalen) 1e-06 to 0.0002 M
  Bisdesoxyolaquindox + O2 => H2O + Bisdesoxyolaquindox-2'-carboxyl acid; tissue liver; inhibited by Fomepizole; concentration(Bisdesoxyolaquindox) 5e-05 M, concentration(Enzyme) 2 mg/ml, concentration(4-Methylpyrazole) 1e-06 to 0.0002 M, IC50(4-Methylpyrazole) 5.77e-05 ± 1.27e-05 M
  Bisdesoxyolaquindox + O2 => Bisdesoxyolaquindox-2'-carboxyl acid + H2O; tissue liver; inhibited by alpha-Naphthoflavone; IC50(alpha-Naphthoflavone) 3.41e-05 ± 7.3e-06 M, concentration(Enzyme) 2 mg/ml, concentration(alpha-Naphthoflavone) 1e-06 to 0.0002 M, concentration(Bisdesoxyolaquindox) 5e-05 M
  O2 + Bisdesoxyolaquindox => Bisdesoxyolaquindox-2'-carboxyl acid + H2O; tissue liver; inhibited by Diethyldithiocarbamate; IC50(Diethyldithiocarbamate) 6.89e-05 ± 1.17e-05 M, concentration(Enzyme) 2 mg/ml, concentration(Bisdesoxyolaquindox) 5e-05 M, concentration(Diethyldithiocarbamate) 1e-06 to 0.0002 M
  O2 + Bisdesoxyolaquindox => H2O + Bisdesoxyolaquindox-2'-carboxyl acid; tissue liver; inhibited by Disulfiram; concentration(Disulfiram) 1e-06 to 0.0002 M, concentration(Enzyme) 2 mg/ml, concentration(Bisdesoxyolaquindox) 5e-05 M, IC50(Disulfiram) 1.26e-05 ± 3.2e-06 M
  O2 + Bisdesoxyolaquindox => Bisdesoxyolaquindox-2'-carboxyl acid + H2O; tissue liver; inhibited by Fomepizole; IC50(4-Methylpyrazole) 1.24e-05 ± 9e-07 M, concentration(Enzyme) 2 mg/ml, concentration(Bisdesoxyolaquindox) 5e-05 M, concentration(4-Methylpyrazole) 1e-06 to 0.0002 M
  O2 + Bisdesoxyolaquindox => Bisdesoxyolaquindox-2'-carboxyl acid + H2O; tissue liver; inhibited by Menadione; concentration(Enzyme) 2 mg/ml, concentration(Menadione) 1e-06 to 0.0002 M, concentration(Bisdesoxyolaquindox) 5e-05 M, IC50(Menadione) 3.13e-05 ± 1.5e-06 M
  O2 + Bisdesoxyolaquindox => H2O + Bisdesoxyolaquindox-2'-carboxyl acid; tissue liver; inhibited by Chlorpromazine; concentration(Enzyme) 2 mg/ml, concentration(Chlorpromazine) 1e-06 to 0.0002 M, concentration(Bisdesoxyolaquindox) 5e-05 M, IC50(Chlorpromazine) 0.000149 ± 1.1e-05 M